carnosine synthase
EC 6.3.2.11
Class: Ligases > Forming carbon-nitrogen bonds > Acid-D-amino-acid ligases (peptide synthases)
Systematic name: L-histidine:beta-alanine ligase (ADP-forming)
Also called: carnosine synthetase; carnosine-anserine synthetase; homocarnosine-carnosine synthetase; carnosine-homocarnosine synthetase; L-histidine:beta-alanine ligase (AMP-forming) (incorrect)

[Reaction]
ATP + L-histidine + beta-alanine = ADP + phosphate + carnosine

[Reactions in KEGG]
ATP + L-Lysine + beta-Alanine <=> ADP + Orthophosphate + beta-Alanyl-L-lysine (R00910)
ATP + L-Arginine + beta-Alanine <=> ADP + Orthophosphate + beta-Alanyl-L-arginine (R00912)
ATP + L-Histidine + 4-Aminobutanoate <=> ADP + Orthophosphate + Homocarnosine (R01991)
ATP + N(pi)-Methyl-L-histidine + beta-Alanine <=> ADP + Orthophosphate + beta-Alanyl-N(pi)-methyl-L-histidine (R03286)
ATP + L-Histidine + beta-Alanine <=> ADP + Orthophosphate + Carnosine (R01164)

[Substrates]
ATP; L-histidine; beta-alanine

[Products]
ADP; phosphate; carnosine

[Pathways]
Arginine and proline metabolism (map00330)
Histidine metabolism (map00340)
beta-Alanine metabolism (map00410)
Metabolic pathways (map01100)

[Comment]
This enzyme was thought to form AMP [1,2], but studies with highly purified enzyme proved that it forms ADP [4]. Carnosine is a dipeptide that is present at high concentrations in skeletal muscle and the olfactory bulb of vertebrates [3]. It is also found in the skeletal muscle of some invertebrates. The enzyme can also catalyse the formation of homocarnosine from 4-aminobutanoate and L-histidine, with much lower activity [4].

[Orthologs]
carnosine synthase (CRNS1, ATPGD1, K14755): human CARNS1

[History]
EC 6.3.2.11 created 1965, modified 2010

[References]
KALYANKAR GD and MEISTER A. Enzymatic synthesis of carnosine and related beta-alanyl and gamma-aminobutyryl peptides. J Biol Chem 234:3210-8 (1959) PMID:14404206
Stenesh JJ and Winnick T. Carnosine-anserine synthetase of muscle. 4. Partial purification of the enzyme and further studies of beta-alanyl peptide synthesis. Biochem J 77:575-81 (1960) PMID:16748858
Crush KG. Carnosine and related substances in animal tissues. Comp Biochem Physiol 34:3-30 (1970) PMID:4988625
Drozak J et al. Molecular identification of carnosine synthase as ATP-grasp domain-containing protein 1 (ATPGD1). J Biol Chem 285:9346-56 (2010) PMID:20097752
